an aldehyde + 2 Fe(III)-[cytochrome c] + H2O = a carboxylate + 2 Fe(II)-[cytochrome c] + 3 H(+)
Rhea reaction RHEA:79339

Left side:
- an aldehyde [aldehyde]: CHEBI:17478; formula CHOR, charge 0; SMILES *C=O
- H2O [water]: CHEBI:15377; formula H2O, charge 0; SMILES O
- 2 x Fe(III)-[cytochrome c]: GENERIC:14399; reactive part Fe(3+) (CHEBI:29034)
Right side:
- a carboxylate [carboxylic acid anion]: CHEBI:29067; formula CO2R, charge -1; SMILES [1*]C(=O)[O-]
- 2 x Fe(II)-[cytochrome c]: GENERIC:10350; reactive part Fe(2+) (CHEBI:29033)
- 3 x H(+) [hydron]: CHEBI:15378; formula H, charge 1; SMILES [H+]
Reaction SMILES (left to right): *C([H])=O.[Fe+3].[Fe+3].[H]O[H]>>[1*]C(=O)[O-].[Fe+2].[Fe+2].[H+].[H+].[H+]
Status: approved, chemically balanced.
Specific form of: an aldehyde + A + H2O = a carboxylate + AH2 + H(+) (RHEA:56856)
General form of 5 reaction(s):
- acetaldehyde + 2 Fe(III)-[cytochrome c] + H2O = 2 Fe(II)-[cytochrome c] + acetate + 3 H(+) (RHEA:79343)
- butanal + 2 Fe(III)-[cytochrome c] + H2O = butanoate + 2 Fe(II)-[cytochrome c] + 3 H(+) (RHEA:79347)
- hexanal + 2 Fe(III)-[cytochrome c] + H2O = hexanoate + 2 Fe(II)-[cytochrome c] + 3 H(+) (RHEA:79351)
- octanal + 2 Fe(III)-[cytochrome c] + H2O = octanoate + 2 Fe(II)-[cytochrome c] + 3 H(+) (RHEA:79355)
- 2 Fe(III)-[cytochrome c] + formaldehyde + H2O = 2 Fe(II)-[cytochrome c] + formate + 3 H(+) (RHEA:79539)

Enzymes curated in Swiss-Prot (2 proteins, 1 organisms):
- Pseudomonas putida (strain ATCC 47054 / DSM 6125 / CFBP 8728 / NCIMB 11950 / KT2440): pedH, Quinoprotein alcohol dehydrogenase PedH (Q88JH0; physiological direction left-to-right; curator inference; PMID:28655819); pedE, Quinoprotein alcohol dehydrogenase PedE (Q88JH5; physiological direction left-to-right; curator inference; PMID:28655819)

Literature: PMID:28655819
